amorolfine
Homo sapiens, Comparative Toxicogenomics Database, MeSH C038974

Amorolfine results in decreased activity of protein:
- KCNH2 (PMID 28551711)

Interactions in context:
- amorolfine inhibits the reaction [[Poly I-C co-treated with IL4 protein] results in increased expression of CCL5 mRNA] (PMID 23688403)
- amorolfine inhibits the reaction [Biological Products results in increased expression of CXCL10 mRNA] (PMID 24471457)
- amorolfine inhibits the reaction [Biological Products results in increased expression of CXCL10 protein] (PMID 24471457)
- amorolfine inhibits the reaction [[Poly I-C co-treated with IL4 protein] results in increased expression of CXCL8 mRNA] (PMID 23688403)
- 4-(5H-dibenzo(a,d)cyclohepten-5-ylidene)-1-(4-(2H-tetrazol-5-yl)butyl)piperidine inhibits the reaction [amorolfine inhibits the reaction [[Poly I-C co-treated with IL4 protein] results in decreased secretion of 15-deoxy-delta(12,14)-prostaglandin J2]] (PMID 23688403)
- 4-(5H-dibenzo(a,d)cyclohepten-5-ylidene)-1-(4-(2H-tetrazol-5-yl)butyl)piperidine inhibits the reaction [amorolfine inhibits the reaction [[Poly I-C co-treated with IL4 protein] results in decreased secretion of Prostaglandin D2]] (PMID 23688403)
- 4-(5H-dibenzo(a,d)cyclohepten-5-ylidene)-1-(4-(2H-tetrazol-5-yl)butyl)piperidine inhibits the reaction [amorolfine inhibits the reaction [[Poly I-C co-treated with IL4 protein] results in increased expression of TSLP mRNA]] (PMID 23688403)
- 4-(5H-dibenzo(a,d)cyclohepten-5-ylidene)-1-(4-(2H-tetrazol-5-yl)butyl)piperidine inhibits the reaction [amorolfine inhibits the reaction [[Poly I-C co-treated with IL4 protein] results in increased expression of TSLP protein]] (PMID 23688403)
- amorolfine inhibits the reaction [[Poly I-C co-treated with IL4 protein] results in decreased secretion of 15-deoxy-delta(12,14)-prostaglandin J2] (PMID 23688403)
- amorolfine inhibits the reaction [[Poly I-C co-treated with IL4 protein] results in decreased secretion of Prostaglandin D2] (PMID 23688403)
- amorolfine inhibits the reaction [[Poly I-C co-treated with IL4 protein] results in increased degradation of NFKBIA protein] (PMID 23688403)
- amorolfine inhibits the reaction [[Poly I-C co-treated with IL4 protein] results in increased expression of TSLP mRNA] (PMID 23688403)
- amorolfine inhibits the reaction [[Poly I-C co-treated with IL4 protein] results in increased expression of TSLP protein] (PMID 23688403)
- amorolfine inhibits the reaction [[Poly I-C co-treated with IL4 protein] results in increased secretion of Thromboxane B2] (PMID 23688403)
- amorolfine promotes the reaction [[Poly I-C co-treated with IL4 protein] results in increased secretion of Dinoprostone] (PMID 23688403)
- amorolfine inhibits the reaction [Biological Products results in increased phosphorylation of and results in increased activity of STAT1 protein] (PMID 24471457)

Effects on cell and tissue processes:
- 4-(5H-dibenzo(a,d)cyclohepten-5-ylidene)-1-(4-(2H-tetrazol-5-yl)butyl)piperidine inhibits the reaction [amorolfine inhibits the reaction [[Poly I-C co-treated with IL4 protein] results in increased positive regulation of NF-kappaB transcription factor activity]], in Foreskin, Keratinocytes, Cells, Cultured (PMID 23688403)
- amorolfine inhibits the reaction [[Poly I-C co-treated with IL4 protein] results in increased positive regulation of NF-kappaB transcription factor activity], in Foreskin, Keratinocytes, Cells, Cultured (PMID 23688403)
- amorolfine results in increased positive regulation of prostaglandin secretion, in Foreskin, Keratinocytes, Cells, Cultured (PMID 23688403, 24471457)
- [amorolfine results in increased positive regulation of prostaglandin secretion] which results in increased secretion of 15-deoxy-delta(12,14)-prostaglandin J2, in Foreskin, Keratinocytes, Cells, Cultured (PMID 23688403)
- [amorolfine results in increased positive regulation of prostaglandin secretion] which results in increased secretion of 15-deoxyprostaglandin J2, in Foreskin, Keratinocytes, Cells, Cultured (PMID 24471457)
- [amorolfine results in increased positive regulation of prostaglandin secretion] which results in increased secretion of Dinoprost, in Foreskin, Keratinocytes, Cells, Cultured (PMID 23688403, 24471457)
- [amorolfine results in increased positive regulation of prostaglandin secretion] which results in increased secretion of Dinoprostone, in Foreskin, Keratinocytes, Cells, Cultured (PMID 23688403, 24471457)
- [amorolfine results in increased positive regulation of prostaglandin secretion] which results in increased secretion of Prostaglandin D2, in Foreskin, Keratinocytes, Cells, Cultured (PMID 23688403, 24471457)
- amorolfine inhibits the reaction [Biological Products results in increased thromboxane transport], in Foreskin, Keratinocytes, Cells, Cultured (PMID 24471457)
- amorolfine inhibits the reaction [[Biological Products results in increased thromboxane transport] which results in increased secretion of Thromboxane B2], in Foreskin, Keratinocytes, Cells, Cultured (PMID 24471457)
- amorolfine results in decreased thromboxane transport, in Foreskin, Keratinocytes, Cells, Cultured (PMID 23688403)
- [amorolfine results in decreased thromboxane transport] which results in decreased secretion of Thromboxane B2, in Foreskin, Keratinocytes, Cells, Cultured (PMID 23688403)
